A KEGG reference pathway (all organisms)

## Interactions and regulation
IGH activates FCGR2A.
FCGR2A indirectly activates RAC1.
RAC1 activates the complex of WASF1/WASF2/WASF3 + ABI1 + NCKAP1 + CYFIP + C3ORF10.
espJ inhibits SRC.
SRC activates FCGR2A by phosphorylation.
CYTH activates ARF6.
ARF6 activates ARF1_2.
ARF1_2 activates the complex of WASF1/WASF2/WASF3 + ABI1 + NCKAP1 + CYFIP + C3ORF10.
espG/espG2 inhibits ARF6 and ARF1_2.
WASF1/WASF2/WASF3 activates ACTR2 group (ACTR2, ACTR3, ARPC5, ARPC4, ARPC3, ARPC1A_B, ARPC2).
ACTR2 group activates ACTB_G1.
map activates SLC9A3R1 and CDC42.
SLC9A3R1 activates EZR.
EZR indirectly activates RHOA.
RHOA activates ROCK1/ROCK2.
CDC42 activates WASL.
WASL activates ACTR2 group.
espH inhibits ARHGEF1.
ARHGEF1 activates RHOA and CDC42.
CDC42 indirectly activates ACTB_G1.
RHOA indirectly activates ACTB_G1.
espT activates RAC1.
RAC1 activates WASF2.
WASF2 activates ACTR2 group.
espW activates RAC1.
espB inhibits MYO1 group (MYO1, MYO5, MYO6, MYO10, MYH9s).
MYO1 group binds ACTB_G1.
F2 activates LPAR1 group (LPAR1, LPAR2, LPAR4, LPAR5, F2R).
LPAR1 group activates GNA12/GNA13.
GNA12/GNA13 activates ARHGEF1/ARHGEF11/ARHGEF12.
ARHGEF1/ARHGEF11/ARHGEF12 activates RHOA.
1-Acyl-sn-glycerol 3-phosphate activates LPAR1 group.
espH inhibits ARHGEF1/ARHGEF11/ARHGEF12.
espM activates RHOA.
espG/espG2 inhibits TUBA and TUBB.
TUBA inhibits ARHGEF2.
ARHGEF2 activates RHOA.
TUBB inhibits ARHGEF2.
espJ inhibits FYN/ABL1.
FYN/ABL1 activates tir by phosphorylation.
tir activates BAIAP2L1, BAIAP2, NCK1/NCK2 and PTPN6/PTPN11.
BAIAP2 activates tccP.
tccP activates WASL.
BAIAP2L1 activates tccP.
PTPN6/PTPN11 inhibits TRAF6.
TRAF6 activates the complex of MAP3K7IP1/MAP3K7IP2/MAP3K7IP3 + MAP3K7.
The complex of MAP3K7IP1/MAP3K7IP2/MAP3K7IP3 + MAP3K7 activates the complex of IKBKB + IKBKA + IKBKG by phosphorylation.
The complex of MAP3K7IP1/MAP3K7IP2/MAP3K7IP3 + MAP3K7 indirectly activates ERK, JNK and P38.
The complex of IKBKB + IKBKA + IKBKG phosphorylates NFKBIA/NFKBIB.
NFKBIA/NFKBIB dissociates from the complex of RELA + NFKB1.
The complex of RELA + NFKB1 induces expression of TNF, IL1B, IL6 and IL8.
JNK activates FOS/JUN by phosphorylation.
FOS/JUN induces expression of TNF, IL1B, IL6 and IL8.
ERK activates FOS/JUN by phosphorylation.
P38 activates FOS/JUN by phosphorylation.
NCK1/NCK2 activates WIPF.
WIPF activates WASL.
eae activates tir.
eae binds NCL and ITGB1.
bfpA binds Phosphatidylethanolamine.
IL1B activates IL1R1.
IL1R1 activates the complex of MYD88 + TIRAP.
nleH inhibits RP-S3e.
RP-S3e activates RELA.
Lipopolysaccharide activates TLR4.
TLR4 activates the complex of MYD88 + TIRAP.
TLR5 activates MYD88.
MYD88 activates IRAK1/IRAK4.
IRAK1/IRAK4 activates TRAF6.
nleE inhibits MAP3K7IP1/MAP3K7IP2/MAP3K7IP3.
nleC inhibits RELA.
TNF activates TNFRSF1A.
TNFRSF1A activates TRADD and the complex of FADD + TRADD.
TRADD activates TRAF2.
TRAF2 activates RIPK1.
RIPK1 activates the complex of MAP3K7IP1/MAP3K7IP2/MAP3K7IP3 + MAP3K7.
The complex of FADD + TRADD activates CASP8.
CASP8 activates CASP3 and CASP7.
nleB inhibits GAPDH.
GAPDH activates TRAF2.
nleD inhibits JNK and P38.
SEC24 binds nleA.
TNFSF10 activates TNFRSF10A_B.
TNFRSF10A_B activates FADD.
FADD activates CASP8.
TNFSF6 activates TNFRSF6.
TNFRSF6 activates FADD.
nleB inhibits FADD.
nleF inhibits CASP8 and CASP9.
CASP9 activates CASP3 and CASP7.
ARF6/ARF1_2 binds espG/espG2.
espG/espG2 activates PAK1/PAK2/PAK3.
espG/espG2 inhibits RAB1A.
TMED10 binds nleF.
nleH activates TMBIM6.
TMBIM6 inhibits BAK and BAX.
BAX indirectly activates CYC.
CYC activates CASP9.
BAK indirectly activates CYC.
espZ indirectly inhibits CYC.
map indirectly activates CYC.
yscF activates NAIP.
NAIP activates NLRP4.
NLRP4 activates the complex of PYCARD + CASP1.
prgJ activates NAIP.
escI activates NAIP.
espF indirectly activates CYC.
espF inhibits ABCF2.
ABCF2 indirectly inhibits CASP9.
nleA inhibits NLRP3.
NLRP3 activates the complex of PYCARD + CASP1.
Lipopolysaccharide activates CASP4.
CASP4 activates CASP1.
CASP1 activates IL18 and IL1B.
nleF inhibits CASP4.
nleA indirectly inhibits OCLN, CLDN and TJP1.
tccP indirectly inhibits OCLN, CLDN and TJP1.
espM indirectly inhibits OCLN, CLDN and TJP1.
map indirectly inhibits OCLN, CLDN and TJP1.
espF indirectly inhibits OCLN, CLDN and TJP1.

## Orthologs on the map
glyceraldehyde 3-phosphate dehydrogenase (phosphorylating) (GAPDH, gapA, K00134) [EC 1.2.1.12]: human GAPDH; budding yeast TDH3, TDH1, TDH2; E. coli gapA
coagulation factor II (thrombin) (F2, K01313) [EC 3.4.21.5]: human F2
caspase 1 (CASP1, K01370) [EC 3.4.22.36]: human CASP1
apoptosis regulator BAX (BAX, K02159): human BAX
caspase 3 (CASP3, K02187) [EC 3.4.22.56]: human CASP3
FAS-associated death domain protein (FADD, K02373): human FADD
nuclear factor NF-kappa-B p105 subunit (NFKB1, K02580): human NFKB1
NF-kappa-B inhibitor beta (NFKBIB, K02581): human NFKBIB
receptor-interacting serine/threonine-protein kinase 1 (RIPK1, RIP1, K02861) [EC 2.7.11.1]: human RIPK1
small subunit ribosomal protein S3e (RP-S3e, RPS3, K02985): human RPS3; budding yeast RPS3
tumor necrosis factor superfamily, member 2 (TNF, TNFA, K03156): human TNF
tumor necrosis factor receptor superfamily member 1A (TNFRSF1A, TNFR1, K03158): human TNFRSF1A
tumor necrosis factor receptor type 1-associated DEATH domain protein (TRADD, K03171): human TRADD
TNF receptor-associated factor 2 (TRAF2, K03173) [EC 2.3.2.27]: human TRAF2
TNF receptor-associated factor 6 (TRAF6, K03175) [EC 2.3.2.27]: human TRAF6
type III secretion protein F (yscF, sctF, K03221)
coagulation factor II (thrombin) receptor (F2R, PAR1, K03914): human F2R
lysophosphatidic acid receptor 4 (LPAR4, GPR23, K04275): human LPAR4
lysophosphatidic acid receptor 1 (LPAR1, EDG2, K04289): human LPAR1
lysophosphatidic acid receptor 2 (LPAR2, EDG4, K04291): human LPAR2
guanine nucleotide-binding protein subunit alpha-12 (GNA12, K04346): human GNA12
mitogen-activated protein kinase 1/3 (ERK, MAPK1_3, K04371) [EC 2.7.11.24]: human MAPK1, MAPK3; budding yeast FUS3, KSS1
proto-oncogene protein c-fos (FOS, K04379): human FOS
interleukin 1 receptor type I (IL1R1, CD121a, K04386): human IL1R1
tumor necrosis factor ligand superfamily member 6 (TNFSF6, FASL, K04389): human FASLG
tumor necrosis factor receptor superfamily member 6 (TNFRSF6, FAS, K04390): human FAS
Ras-related C3 botulinum toxin substrate 1 (RAC1, K04392): human RAC1
cell division control protein 42 (CDC42, K04393): human CDC42; budding yeast CDC42
caspase 4 (CASP4, CASP11, K04394) [EC 3.4.22.57, 3.4.22.64]: human CASP4
caspase 7 (CASP7, K04397) [EC 3.4.22.60]: human CASP7
caspase 8 (CASP8, K04398) [EC 3.4.22.61]: human CASP8
caspase 9 (CASP9, K04399) [EC 3.4.22.62]: human CASP9
TAK1-binding protein 1 (MAP3K7IP1, TAB1, K04403): human TAB1
TAK1-binding protein 2 (MAP3K7IP2, TAB2, K04404): human TAB2
p21-activated kinase 1 (PAK1, K04409) [EC 2.7.11.1]: human PAK1; budding yeast STE20
p21-activated kinase 2 (PAK2, K04410) [EC 2.7.11.1]: human PAK2
mitogen-activated protein kinase kinase kinase 7 (MAP3K7, TAK1, K04427) [EC 2.7.11.25]: human MAP3K7
mitogen-activated protein kinase 8/9/10 (c-Jun N-terminal kinase) (JNK, K04440) [EC 2.7.11.24]: human MAPK8, MAPK9, MAPK10
p38 MAP kinase (P38, K04441) [EC 2.7.11.24]: human MAPK14, MAPK11, MAPK13, MAPK12; budding yeast HOG1
transcription factor AP-1 (JUN, K04448): human JUN
inhibitor of nuclear factor kappa-B kinase subunit alpha (IKBKA, IKKA, K04467) [EC 2.7.11.10]: human CHUK
Ras homolog gene family, member A (RHOA, K04513): human RHOA; budding yeast RHO1
Rho-associated protein kinase 1 (ROCK1, K04514) [EC 2.7.11.39]: human ROCK1, ROCK2
interleukin 1 beta (IL1B, K04519): human IL1B
guanine nucleotide-binding protein subunit alpha-13 (GNA13, K04639): human GNA13
tumor necrosis factor ligand superfamily member 10 (TNFSF10, TRAIL, K04721): human TNFSF10
tumor necrosis factor receptor superfamily member 10A/B (TNFRSF10A_B, TRAILR1_2, K04722): human TNFRSF10D, TNFRSF10C, TNFRSF10B, TNFRSF10A
myeloid differentiation primary response protein MyD88 (MYD88, K04729): human MYD88
interleukin-1 receptor-associated kinase 1 (IRAK1, K04730) [EC 2.7.11.1]: human IRAK1
interleukin-1 receptor-associated kinase 4 (IRAK4, K04733) [EC 2.7.11.1]: human IRAK4
NF-kappa-B inhibitor alpha (NFKBIA, K04734): human NFKBIA
transcription factor p65 (RELA, K04735): human RELA
toll-interleukin 1 receptor (TIR) domain-containing adaptor protein (TIRAP, K05403): human TIRAP
interleukin 6 (IL6, K05405): human IL6
interleukin 18 (IL18, IL1F4, K05482): human IL18
BAI1-associated protein 2 (BAIAP2, IRSP53, K05627): human BAIAP2
actin beta/gamma 1 (ACTB_G1, K05692): human ACTB, ACTG1
tyrosine-protein phosphatase non-receptor type 6 (PTPN6, SHP1, K05697) [EC 3.1.3.48]: human PTPN6
tight junction protein 1 (TJP1, ZO1, K05701): human TJP1
tyrosine-protein kinase Fyn (FYN, K05703) [EC 2.7.10.2]: human FYN
tyrosine-protein kinase Src (SRC, K05704) [EC 2.7.10.2]: human SRC
integrin beta 1 (ITGB1, CD29, K05719): human ITGB1
p21-activated kinase 3 (PAK3, MRX30, K05733) [EC 2.7.11.1]: human PAK3
WAS protein family, member 2 (WASF2, K05748): human WASF2
cytoplasmic FMR1 interacting protein (CYFIP, K05749): human CYFIP1, CYFIP2; budding yeast KRE28
NCK-associated protein 1 (NCKAP1, NAP125, K05750): human NCKAP1, NCKAP1L
chromosome 3 open reading frame 10 (C3ORF10, HSPC300, K05752): human BRK1
WAS protein family, member 1 (WASF1, K05753): human WASF1
actin related protein 2/3 complex, subunit 5 (ARPC5, K05754): human ARPC5, ARPC5L; budding yeast ARC15
actin related protein 2/3 complex, subunit 4 (ARPC4, K05755): human ARPC4; budding yeast ARC19
actin related protein 2/3 complex, subunit 3 (ARPC3, K05756): human ARPC3; budding yeast ARC18
actin related protein 2/3 complex, subunit 1A/1B (ARPC1A_B, K05757): human ARPC1B, ARPC1A; budding yeast ARC40
actin related protein 2/3 complex, subunit 2 (ARPC2, K05758): human ARPC2; budding yeast ARC35
WAS protein family, member 3 (WASF3, K06083): human WASF3
claudin (CLDN, K06087): human CLDN24, CLDN34, CLDN16, CLDN4, CLDN3, CLDN7, CLDN23, CLDN19, CLDN14, CLDN15, CLDN17, CLDN20, CLDN11, CLDN18, CLDN22, CLDN25, CLDN5, CLDN12, CLDN10, CLDN8, CLDN6, CLDN2, CLDN1, CLDN9
occludin (OCLN, K06088): human OCLN
cortactin (CTTN, EMS1, K06106): human CTTN, HCLS1
ATP-binding cassette, subfamily F, member 2 (ABCF2, K06185): human ABCF2, ABCF2-H2BK1; budding yeast ARB1
low affinity immunoglobulin gamma Fc receptor II-a (FCGR2A, CD32, K06472): human FCGR2A
abelson tyrosine-protein kinase 1 (ABL1, K06619) [EC 2.7.10.2]: human ABL1
immunoglobulin heavy chain (IGH, K06856): human IGH
inhibitor of nuclear factor kappa-B kinase subunit beta (IKBKB, IKKB, K07209) [EC 2.7.11.10]: human IKBKB
inhibitor of nuclear factor kappa-B kinase subunit gamma (IKBKG, IKKG, K07210): human IKBKG
tyrosine-protein phosphatase non-receptor type 11 (PTPN11, SHP2, K07293) [EC 3.1.3.48]: human PTPN11
NCK adaptor protein 1 (NCK1, K07365): human NCK1, NCK2
tubulin alpha (TUBA, K07374): human TUBA1B, TUBA3E, TUBA3D, TUBA8, TUBA4A, TUBA3C, TUBA1A, TUBAL3, TUBA4B, TUBA1C; budding yeast TUB1, TUB3
tubulin beta (TUBB, K07375): human TUBB3, TUBB4A, TUBB4B, 124908013, 124908015, 124908041, TUBB, TUBB8B, TUBB8, TUBB2B, TUBB2A, TUBB1, TUBB6; budding yeast TUB2
Rho guanine nucleotide exchange factor 12 (ARHGEF12, LARG, K07532): human ARHGEF12
Ras-related protein Rab-1A (RAB1A, K07874): human RAB1A; budding yeast YPT1
ADP-ribosylation factor 1/2 (ARF1_2, K07937): human ARF1; budding yeast ARF2, ARF1
ADP-ribosylation factor 6 (ARF6, K07941): human ARF6; budding yeast ARF3
ezrin (EZR, VIL2, K08007): human EZR
lysophosphatidic acid receptor 5 (LPAR5, GPR92, K08390): human LPAR5
cytochrome c (CYC, K08738): human CYCS; budding yeast CYC7, CYC1
interleukin 8 (IL8, CXCL8, K10030): human CXCL8
toll-like receptor 4 (TLR4, CD284, K10160): human TLR4
toll-like receptor 5 (TLR5, K10168): human TLR5
myosin heavy chain 9/10/11/14 (MYH9s, K10352): human MYH15, MYH1, MYH2, MYH3, MYH4, MYH6, MYH7, MYH8, MYH9, MYH10, MYH11, MYH7B, MYH14, MYH13; budding yeast MYO1
myosin I (MYO1, K10356): human MYO1H, MYO1B, MYO1F, MYO1A, MYO1C, MYO1D, MYO1E, MYO1G; budding yeast MYO3, MYO5
myosin V (MYO5, K10357): human MYO5A, MYO5B, MYO5C; budding yeast MYO4, MYO2
myosin VI (MYO6, K10358): human MYO6
shiga toxin subunit A (stxA, K11006)
shiga toxin subunit B (stxB, K11007)
nucleolin (NCL, NSR1, K11294): human NUCLEOLIN; budding yeast NSR1
Rho guanine nucleotide exchange factor 1 (ARHGEF1, K12330): human ARHGEF1
Rho guanine nucleotide exchange factor 11 (ARHGEF11, K12331): human ARHGEF11
myosin X (MYO10, K12559): human MYO10
translocated intimin receptor (tir, K12784)
LEE-encoded effector EspG (espG, virA, K12785)
LEE-encoded effector EspF (espF, K12786)
LEE-encoded effector Map (map, K12787)
LEE-encoded effector EspH (espH, K12788)
Tir-cytoskeleton coupling protein (tccP, K12789)
intimin (eae, K12790)
Rho guanine nucleotide exchange factor 2 (ARHGEF2, GEF-H1, K12791): human ARHGEF2
TAK1-binding protein 3 (MAP3K7IP3, TAB3, K12793): human TAB3
apoptosis-associated speck-like protein containing a CARD (PYCARD, ASC, K12799): human PYCARD
NACHT, LRR and PYD domains-containing protein 3 (NLRP3, PYPAF1, K12800): human NLRP3
baculoviral IAP repeat-containing protein 1 (NAIP, BIRC1, K12807): human NAIP
T3SS secreted effector EspG-like protein (espG2, K12809)
major structural subunit of bundle-forming pilus (bfpA, K12810)
sodium/hydrogen exchange regulatory cofactor NHE-RF1 (SLC9A3R1, NHERF1, K13365): human NHERF1
protein transport protein SEC24 (SEC24, K14007): human SEC24B, SEC24A, SEC24C, SEC24D; budding yeast SFB3, SEC24, SFB2
Bcl-2 homologous antagonist/killer (BAK, BAK1, K14021): human BAK1
non-LEE-encoded effector NleA (nleA, K16041)
non-LEE-encoded effector NleH (nleH, K16042)
actin-related protein 2 (ACTR2, ARP2, K17260): human ACTR2; budding yeast ARP2
Rho-associated protein kinase 2 (ROCK2, K17388) [EC 2.7.11.39]: human ROCK2
cytohesin (CYTH, K18441): human CYTH4, CYTH3, CYTH2, CYTH1
actin-related protein 3 (ACTR3, ARP3, K18584): human ACTR3, ACTR3B, ACTR3C; budding yeast ARP3
WAS/WASL-interacting protein (WIPF, K19475): human WIPF2, WIPF3, WIPF1
NCK adaptor protein 2 (NCK2, GRB4, K19862): human NCK2
BAI1-associated protein 2-like protein 1 (BAIAP2L1, IRTKS, K20127): human BAIAP2L1
p24 family protein delta-1 (TMED10, ERV25, K20352): human TMED10; budding yeast ERV25
Bax inhibitor 1 (TMBIM6, BI1, K21889): human TMBIM6
NACHT, LRR and PYD domains-containing protein 4 (NLRP4, K22265): human NLRP4
type III secretion system protein (prgJ, K22487)
neural Wiskott-Aldrich syndrome protein (WASL, K23612): human WASL; budding yeast LAS17
T3SS secreted effector ADP-ribosyltransferase EspJ (espJ, K23648)
abl interactor 1 (ABI1, K23649): human ABI1
LEE-encoded effector EspB (espB, K23650)
T3SS secreted effector EspT (espT, K23651)
T3SS secreted effector EspW (espW, K23652)
T3SS effector EspM (espM, K23653)
T3SS secreted effector NleE (nleE, ospZ, K23654)
T3SS secreted effector NleC (nleC, K23655)
T3SS secreted effector NleD (nleD, K23656)
T3SS secreted effector NleB (nleB, K23657)
T3SS secreted effector NleF (nleF, K23658)
LEE-encoded effector EspZ (espZ, K23659)
cell inhibiting factor (cif, K23660)
type III secretion system protein (escI, K23661)

## Compounds
Lipopolysaccharide (C00338)
Phosphatidylethanolamine (C00350)
1-Acyl-sn-glycerol 3-phosphate (C00681)

The pathway described above: Pathogenic Escherichia coli infection
KEGG reference pathway map05130
Class: Human Diseases > Infectious disease: bacterial

Enteropathogenic E. coli (EPEC) and enterohemorrhagic E. coli (EHEC) are closely related pathogenic strains of Escherichia coli. The hallmark of EPEC/EHEC infections is induction of attaching and effacing (A/E) lesions that damage intestinal epithelial cells. The capacity to form A/E lesions is encoded mainly by the locus of enterocyte effacement (LEE) pathogenicity island. Tir, Map, EspF, EspG are known LEE-encoded effector proteins secreted via the type III secretion system, which is also LEE-encoded, into the host cell. EPEC and EHEC Tir's link the extracellular bacterium to the cell cytoskeleton. Map and EspF are involved in mitochondrion membrane permeabilization. EspG interacts with tubulins and stimulates microtubule destabilization. LEE-encoded adhesin or intimin (Eae) is exported via the general secretory pathway to the periplasm, where it is inserted into the outer membrane. In addition to Tir, two potential host cell-carried intimin receptors, beta1 integrin (ITGB1) and nucleolin (NCL), have so far been identified. The distinguishing feature of EHEC is the elaboration of Shiga-like toxin (Stx). Stx cleaves ribosomal RNA, thereby disrupting protein synthesis and killing the intoxicated epithelial or endothelial cells.

## Modules
EHEC pathogenicity signature, Shiga toxin (M00363)
EHEC/EPEC pathogenicity signature, T3SS and effectors (M00542)

## Network elements (human)
Escherichia Tir to TLR2/4-MAPK signaling pathway (N00926)
Escherichia/Shigella NleE/OspZ to TNF-NFKB signaling pathway (N00927)
Escherichia NleB to TNF-NFKB signaling pathway (N00928)
Escherichia NleC to TNF-NFKB signaling pathway (N00929)
Escherichia NleD to TNF-JNK signaling pathway (N00930)
Escherichia NleD to TNF-p38 signaling pathway (N00931)
Escherichia NleH1 to TNF-NFKB signaling pathway (N00932)
Escherichia NleA to NLRP3 inflammasome signaling pathway (N00933)
Escherichia NleF to non-canonical inflammasome signaling pathway (N00935)
Escherichia NleB1 to crosstalk between extrinsic and intrinsic apoptotic pathways (N00936)
Escherichia NleF to extrinsic apoptotic pathway (N00937)
Escherichia NleH to intrinsic apoptotic pathway (N00938)
Escherichia EspF to intrinsic apoptotic pathway (N00939)

## Diseases
Enterohemorrhagic Escherichia coli (EHEC) infection (H00277)
Enteropathogenic Escherichia coli (EPEC) infection (H00278)

## Related pathways
Flagellar assembly (map02040)
Bacterial secretion system (map03070)
NF-kappa B signaling pathway (map04064)
Apoptosis (map04210)
Tight junction (map04530)
Toll-like receptor signaling pathway (map04620)
NOD-like receptor signaling pathway (map04621)
Fc gamma R-mediated phagosome formation (map04666)
Regulation of actin cytoskeleton (map04810)

## References
Pinaud L et al. Host Cell Targeting by Enteropathogenic Bacteria T3SS Effectors. Trends Microbiol 26:266-283 (2018) doi:10.1016/j.tim.2018.01.010
Santos AS and Finlay BB. Bringing down the host: enteropathogenic and enterohaemorrhagic Escherichia coli effector-mediated subversion of host innate immune pathways. Cell Microbiol 17:318-32 (2015) doi:10.1111/cmi.12412
Pearson JS and Hartland EL. The Inflammatory Response during Enterohemorrhagic Escherichia coli Infection. Microbiol Spectr 2:EHEC-0012-2013 (2014) doi:10.1128/microbiolspec.EHEC-0012-2013
Wong AR et al. Enteropathogenic and enterohaemorrhagic Escherichia coli: even more subversive elements. Mol Microbiol 80:1420-38 (2011) doi:10.1111/j.1365-2958.2011.07661.x
Lai Y et al. Intimate host attachment: enteropathogenic and enterohaemorrhagic Escherichia coli. Cell Microbiol 15:1796-808 (2013) doi:10.1111/cmi.12179
Ugalde-Silva P et al. Tight Junction Disruption Induced by Type 3 Secretion System Effectors Injected by Enteropathogenic and Enterohemorrhagic Escherichia coli. Front Cell Infect Microbiol 6:87 (2016) doi:10.3389/fcimb.2016.00087
Yen H et al. Modulation of the Inflammasome Signaling Pathway by Enteropathogenic and Enterohemorrhagic Escherichia coli. Front Cell Infect Microbiol 6:89 (2016) doi:10.3389/fcimb.2016.00089
Humphreys D et al. Inhibition of WAVE Regulatory Complex Activation by a Bacterial Virulence Effector Counteracts Pathogen Phagocytosis. Cell Rep 17:697-707 (2016) doi:10.1016/j.celrep.2016.09.039
Dong N et al. A bacterial effector targets host DH-PH domain RhoGEFs and antagonizes macrophage phagocytosis. EMBO J 29:1363-76 (2010) doi:10.1038/emboj.2010.33
Matsuzawa T et al. Enteropathogenic Escherichia coli activates the RhoA signaling pathway via the stimulation of GEF-H1. EMBO J 23:3570-82 (2004) doi:10.1038/sj.emboj.7600359
PubMed ids linked to this entry: 15318166, 20300064, 21488979, 23927593, 25588886, 26104206, 27606286, 27617233, 27732847, 29477730
